Curated chemical-gene interactions, Comparative Toxicogenomics Database
Organism: Rattus norvegicus

Effects on cell and tissue processes:
- 6-hydroxy-2,5,7,8-tetramethylchroman-2-carboxylic acid inhibits the reaction [[Hydrogen Peroxide co-treated with the compound] promotes the reaction [Flutamide affects glutathione metabolic process]], in Hepatocytes, Cells, Cultured (PMID 25371773)
- 6-hydroxy-2,5,7,8-tetramethylchroman-2-carboxylic acid inhibits the reaction [[Hydrogen Peroxide co-treated with the compound] promotes the reaction [[Flutamide affects glutathione metabolic process] which results in decreased abundance of Glutathione]], in Hepatocytes, Cells, Cultured (PMID 25371773)
- Acetylcysteine inhibits the reaction [[Hydrogen Peroxide co-treated with the compound] promotes the reaction [Flutamide affects glutathione metabolic process]], in Hepatocytes, Cells, Cultured (PMID 25371773)
- Acetylcysteine inhibits the reaction [[Hydrogen Peroxide co-treated with the compound] promotes the reaction [[Flutamide affects glutathione metabolic process] which results in decreased abundance of Glutathione]], in Hepatocytes, Cells, Cultured (PMID 25371773)
- [Hydrogen Peroxide co-treated with the compound] promotes the reaction [Flutamide affects glutathione metabolic process], in Hepatocytes, Cells, Cultured (PMID 25371773)
- [Hydrogen Peroxide co-treated with the compound] promotes the reaction [[Flutamide affects glutathione metabolic process] which results in decreased abundance of Glutathione], in Hepatocytes, Cells, Cultured (PMID 25371773)
- N,N'-diphenyl-4-phenylenediamine inhibits the reaction [[Hydrogen Peroxide co-treated with the compound] promotes the reaction [Flutamide affects glutathione metabolic process]], in Hepatocytes, Cells, Cultured (PMID 25371773)
- N,N'-diphenyl-4-phenylenediamine inhibits the reaction [[Hydrogen Peroxide co-treated with the compound] promotes the reaction [[Flutamide affects glutathione metabolic process] which results in decreased abundance of Glutathione]], in Hepatocytes, Cells, Cultured (PMID 25371773)
- Propylthiouracil inhibits the reaction [[Hydrogen Peroxide co-treated with the compound] promotes the reaction [Flutamide affects glutathione metabolic process]], in Hepatocytes, Cells, Cultured (PMID 25371773)
- Propylthiouracil inhibits the reaction [[Hydrogen Peroxide co-treated with the compound] promotes the reaction [[Flutamide affects glutathione metabolic process] which results in decreased abundance of Glutathione]], in Hepatocytes, Cells, Cultured (PMID 25371773)
- Resveratrol inhibits the reaction [[Hydrogen Peroxide co-treated with the compound] promotes the reaction [Flutamide affects glutathione metabolic process]], in Hepatocytes, Cells, Cultured (PMID 25371773)
- Resveratrol inhibits the reaction [[Hydrogen Peroxide co-treated with the compound] promotes the reaction [[Flutamide affects glutathione metabolic process] which results in decreased abundance of Glutathione]], in Hepatocytes, Cells, Cultured (PMID 25371773)
- tempol inhibits the reaction [[Hydrogen Peroxide co-treated with the compound] promotes the reaction [Flutamide affects glutathione metabolic process]], in Hepatocytes, Cells, Cultured (PMID 25371773)
- tempol inhibits the reaction [[Hydrogen Peroxide co-treated with the compound] promotes the reaction [[Flutamide affects glutathione metabolic process] which results in decreased abundance of Glutathione]], in Hepatocytes, Cells, Cultured (PMID 25371773)
- 1,10-phenanthroline promotes the reaction [[Flavin Mononucleotide co-treated with Sodium Chloride co-treated with Edetic Acid co-treated with ammonium ferrous sulfate co-treated with NADP metabolite co-treated with the compound] results in increased lipid oxidation] (PMID 106178)
- 1,10-phenanthroline promotes the reaction [[[Flavin Mononucleotide co-treated with Sodium Chloride co-treated with Edetic Acid co-treated with ammonium ferrous sulfate co-treated with NADP metabolite co-treated with the compound] results in increased lipid oxidation] which results in increased abundance of Malondialdehyde] (PMID 106178)
- 2,2'-Dipyridyl promotes the reaction [[Flavin Mononucleotide co-treated with Sodium Chloride co-treated with Edetic Acid co-treated with ammonium ferrous sulfate co-treated with NADP metabolite co-treated with the compound] results in increased lipid oxidation] (PMID 106178)
- 2,2'-Dipyridyl promotes the reaction [[[Flavin Mononucleotide co-treated with Sodium Chloride co-treated with Edetic Acid co-treated with ammonium ferrous sulfate co-treated with NADP metabolite co-treated with the compound] results in increased lipid oxidation] which results in increased abundance of Malondialdehyde] (PMID 106178)
- 4-aminophenol inhibits the reaction [[Flavin Mononucleotide co-treated with Sodium Chloride co-treated with Edetic Acid co-treated with ammonium ferrous sulfate co-treated with NADP metabolite co-treated with the compound] results in increased lipid oxidation] (PMID 106178)
- 4-aminophenol inhibits the reaction [[[Flavin Mononucleotide co-treated with Sodium Chloride co-treated with Edetic Acid co-treated with ammonium ferrous sulfate co-treated with NADP metabolite co-treated with the compound] results in increased lipid oxidation] which results in increased abundance of Malondialdehyde] (PMID 106178)
- 6-hydroxy-2,5,7,8-tetramethylchroman-2-carboxylic acid inhibits the reaction [[Hydrogen Peroxide co-treated with the compound] promotes the reaction [Flutamide results in increased lipid oxidation]], in Hepatocytes, Cells, Cultured (PMID 25371773)
- 6-hydroxy-2,5,7,8-tetramethylchroman-2-carboxylic acid inhibits the reaction [[Hydrogen Peroxide co-treated with the compound] promotes the reaction [[Flutamide results in increased lipid oxidation] which results in increased abundance of Malondialdehyde]], in Hepatocytes, Cells, Cultured (PMID 25371773)
- alpha-Tocopherol inhibits the reaction [[Flavin Mononucleotide co-treated with Sodium Chloride co-treated with Edetic Acid co-treated with ammonium ferrous sulfate co-treated with NADP metabolite co-treated with the compound] results in increased lipid oxidation] (PMID 106178)
- alpha-Tocopherol inhibits the reaction [[[Flavin Mononucleotide co-treated with Sodium Chloride co-treated with Edetic Acid co-treated with ammonium ferrous sulfate co-treated with NADP metabolite co-treated with the compound] results in increased lipid oxidation] which results in increased abundance of Malondialdehyde] (PMID 106178)
- Aminopyrine inhibits the reaction [[Flavin Mononucleotide co-treated with Sodium Chloride co-treated with Edetic Acid co-treated with ammonium ferrous sulfate co-treated with NADP metabolite co-treated with the compound] results in increased lipid oxidation] (PMID 106178)
- Aminopyrine inhibits the reaction [[[Flavin Mononucleotide co-treated with Sodium Chloride co-treated with Edetic Acid co-treated with ammonium ferrous sulfate co-treated with NADP metabolite co-treated with the compound] results in increased lipid oxidation] which results in increased abundance of Malondialdehyde] (PMID 106178)
- aniline inhibits the reaction [[Flavin Mononucleotide co-treated with Sodium Chloride co-treated with Edetic Acid co-treated with ammonium ferrous sulfate co-treated with NADP metabolite co-treated with the compound] results in increased lipid oxidation] (PMID 106178)
- aniline inhibits the reaction [[[Flavin Mononucleotide co-treated with Sodium Chloride co-treated with Edetic Acid co-treated with ammonium ferrous sulfate co-treated with NADP metabolite co-treated with the compound] results in increased lipid oxidation] which results in increased abundance of Malondialdehyde] (PMID 106178)
- Benzphetamine inhibits the reaction [[Flavin Mononucleotide co-treated with Sodium Chloride co-treated with Edetic Acid co-treated with ammonium ferrous sulfate co-treated with NADP metabolite co-treated with the compound] results in increased lipid oxidation] (PMID 106178)
- Benzphetamine inhibits the reaction [[[Flavin Mononucleotide co-treated with Sodium Chloride co-treated with Edetic Acid co-treated with ammonium ferrous sulfate co-treated with NADP metabolite co-treated with the compound] results in increased lipid oxidation] which results in increased abundance of Malondialdehyde] (PMID 106178)
- Cadmium Chloride inhibits the reaction [[Flavin Mononucleotide co-treated with Sodium Chloride co-treated with Edetic Acid co-treated with ammonium ferrous sulfate co-treated with NADP metabolite co-treated with the compound] results in increased lipid oxidation] (PMID 106178)
- Cadmium Chloride inhibits the reaction [[[Flavin Mononucleotide co-treated with Sodium Chloride co-treated with Edetic Acid co-treated with ammonium ferrous sulfate co-treated with NADP metabolite co-treated with the compound] results in increased lipid oxidation] which results in increased abundance of Malondialdehyde] (PMID 106178)
- Calcium Chloride inhibits the reaction [[Flavin Mononucleotide co-treated with Sodium Chloride co-treated with Edetic Acid co-treated with ammonium ferrous sulfate co-treated with NADP metabolite co-treated with the compound] results in increased lipid oxidation] (PMID 106178)
- Calcium Chloride inhibits the reaction [[[Flavin Mononucleotide co-treated with Sodium Chloride co-treated with Edetic Acid co-treated with ammonium ferrous sulfate co-treated with NADP metabolite co-treated with the compound] results in increased lipid oxidation] which results in increased abundance of Malondialdehyde] (PMID 106178)
- calomel inhibits the reaction [[Flavin Mononucleotide co-treated with Sodium Chloride co-treated with Edetic Acid co-treated with ammonium ferrous sulfate co-treated with NADP metabolite co-treated with the compound] results in increased lipid oxidation] (PMID 106178)
- calomel inhibits the reaction [[[Flavin Mononucleotide co-treated with Sodium Chloride co-treated with Edetic Acid co-treated with ammonium ferrous sulfate co-treated with NADP metabolite co-treated with the compound] results in increased lipid oxidation] which results in increased abundance of Malondialdehyde] (PMID 106178)
- catechol inhibits the reaction [[Flavin Mononucleotide co-treated with Sodium Chloride co-treated with Edetic Acid co-treated with ammonium ferrous sulfate co-treated with NADP metabolite co-treated with the compound] results in increased lipid oxidation] (PMID 106178)
- catechol inhibits the reaction [[[Flavin Mononucleotide co-treated with Sodium Chloride co-treated with Edetic Acid co-treated with ammonium ferrous sulfate co-treated with NADP metabolite co-treated with the compound] results in increased lipid oxidation] which results in increased abundance of Malondialdehyde] (PMID 106178)
- cobaltous chloride inhibits the reaction [[Flavin Mononucleotide co-treated with Sodium Chloride co-treated with Edetic Acid co-treated with ammonium ferrous sulfate co-treated with NADP metabolite co-treated with the compound] results in increased lipid oxidation] (PMID 106178)
- cobaltous chloride inhibits the reaction [[[Flavin Mononucleotide co-treated with Sodium Chloride co-treated with Edetic Acid co-treated with ammonium ferrous sulfate co-treated with NADP metabolite co-treated with the compound] results in increased lipid oxidation] which results in increased abundance of Malondialdehyde] (PMID 106178)
- cupric chloride inhibits the reaction [[Flavin Mononucleotide co-treated with Sodium Chloride co-treated with Edetic Acid co-treated with ammonium ferrous sulfate co-treated with NADP metabolite co-treated with the compound] results in increased lipid oxidation] (PMID 106178)
- cupric chloride inhibits the reaction [[[Flavin Mononucleotide co-treated with Sodium Chloride co-treated with Edetic Acid co-treated with ammonium ferrous sulfate co-treated with NADP metabolite co-treated with the compound] results in increased lipid oxidation] which results in increased abundance of Malondialdehyde] (PMID 106178)
- Dithiothreitol inhibits the reaction [[Flavin Mononucleotide co-treated with Sodium Chloride co-treated with Edetic Acid co-treated with ammonium ferrous sulfate co-treated with NADP metabolite co-treated with the compound] results in increased lipid oxidation] (PMID 106178)
- Dithiothreitol inhibits the reaction [[[Flavin Mononucleotide co-treated with Sodium Chloride co-treated with Edetic Acid co-treated with ammonium ferrous sulfate co-treated with NADP metabolite co-treated with the compound] results in increased lipid oxidation] which results in increased abundance of Malondialdehyde] (PMID 106178)
- [Flavin Mononucleotide co-treated with Sodium Chloride co-treated with Edetic Acid co-treated with ammonium ferrous sulfate co-treated with NADP metabolite co-treated with the compound] results in increased lipid oxidation (PMID 106178)
- [[Flavin Mononucleotide co-treated with Sodium Chloride co-treated with Edetic Acid co-treated with ammonium ferrous sulfate co-treated with NADP metabolite co-treated with the compound] results in increased lipid oxidation] which results in increased abundance of Malondialdehyde (PMID 106178)
- [Hydrogen Peroxide co-treated with the compound] promotes the reaction [Flutamide results in increased lipid oxidation], in Hepatocytes, Cells, Cultured (PMID 25371773)
- [Hydrogen Peroxide co-treated with the compound] promotes the reaction [[Flutamide results in increased lipid oxidation] which results in increased abundance of Malondialdehyde], in Hepatocytes, Cells, Cultured (PMID 25371773)
- Imipramine inhibits the reaction [[Flavin Mononucleotide co-treated with Sodium Chloride co-treated with Edetic Acid co-treated with ammonium ferrous sulfate co-treated with NADP metabolite co-treated with the compound] results in increased lipid oxidation] (PMID 106178)
- Imipramine inhibits the reaction [[[Flavin Mononucleotide co-treated with Sodium Chloride co-treated with Edetic Acid co-treated with ammonium ferrous sulfate co-treated with NADP metabolite co-treated with the compound] results in increased lipid oxidation] which results in increased abundance of Malondialdehyde] (PMID 106178)
- manganese chloride inhibits the reaction [[Flavin Mononucleotide co-treated with Sodium Chloride co-treated with Edetic Acid co-treated with ammonium ferrous sulfate co-treated with NADP metabolite co-treated with the compound] results in increased lipid oxidation] (PMID 106178)
- manganese chloride inhibits the reaction [[[Flavin Mononucleotide co-treated with Sodium Chloride co-treated with Edetic Acid co-treated with ammonium ferrous sulfate co-treated with NADP metabolite co-treated with the compound] results in increased lipid oxidation] which results in increased abundance of Malondialdehyde] (PMID 106178)
- Mercuric Chloride inhibits the reaction [[Flavin Mononucleotide co-treated with Sodium Chloride co-treated with Edetic Acid co-treated with ammonium ferrous sulfate co-treated with NADP metabolite co-treated with the compound] results in increased lipid oxidation] (PMID 106178)
- Mercuric Chloride inhibits the reaction [[[Flavin Mononucleotide co-treated with Sodium Chloride co-treated with Edetic Acid co-treated with ammonium ferrous sulfate co-treated with NADP metabolite co-treated with the compound] results in increased lipid oxidation] which results in increased abundance of Malondialdehyde] (PMID 106178)
- methylaniline inhibits the reaction [[Flavin Mononucleotide co-treated with Sodium Chloride co-treated with Edetic Acid co-treated with ammonium ferrous sulfate co-treated with NADP metabolite co-treated with the compound] results in increased lipid oxidation] (PMID 106178)
- methylaniline inhibits the reaction [[[Flavin Mononucleotide co-treated with Sodium Chloride co-treated with Edetic Acid co-treated with ammonium ferrous sulfate co-treated with NADP metabolite co-treated with the compound] results in increased lipid oxidation] which results in increased abundance of Malondialdehyde] (PMID 106178)
- NADP inhibits the reaction [[Flavin Mononucleotide co-treated with Sodium Chloride co-treated with Edetic Acid co-treated with ammonium ferrous sulfate co-treated with NADP metabolite co-treated with the compound] results in increased lipid oxidation] (PMID 106178)
- NADP inhibits the reaction [[[Flavin Mononucleotide co-treated with Sodium Chloride co-treated with Edetic Acid co-treated with ammonium ferrous sulfate co-treated with NADP metabolite co-treated with the compound] results in increased lipid oxidation] which results in increased abundance of Malondialdehyde] (PMID 106178)
- N,N'-diphenyl-4-phenylenediamine inhibits the reaction [[Hydrogen Peroxide co-treated with the compound] promotes the reaction [Flutamide results in increased lipid oxidation]], in Hepatocytes, Cells, Cultured (PMID 25371773)
- N,N'-diphenyl-4-phenylenediamine inhibits the reaction [[Hydrogen Peroxide co-treated with the compound] promotes the reaction [[Flutamide results in increased lipid oxidation] which results in increased abundance of Malondialdehyde]], in Hepatocytes, Cells, Cultured (PMID 25371773)
- p-Chloromercuribenzoic Acid inhibits the reaction [[Flavin Mononucleotide co-treated with Sodium Chloride co-treated with Edetic Acid co-treated with ammonium ferrous sulfate co-treated with NADP metabolite co-treated with the compound] results in increased lipid oxidation] (PMID 106178)
- p-Chloromercuribenzoic Acid inhibits the reaction [[[Flavin Mononucleotide co-treated with Sodium Chloride co-treated with Edetic Acid co-treated with ammonium ferrous sulfate co-treated with NADP metabolite co-treated with the compound] results in increased lipid oxidation] which results in increased abundance of Malondialdehyde] (PMID 106178)
- Proadifen inhibits the reaction [[Flavin Mononucleotide co-treated with Sodium Chloride co-treated with Edetic Acid co-treated with ammonium ferrous sulfate co-treated with NADP metabolite co-treated with the compound] results in increased lipid oxidation] (PMID 106178)
- Proadifen inhibits the reaction [[[Flavin Mononucleotide co-treated with Sodium Chloride co-treated with Edetic Acid co-treated with ammonium ferrous sulfate co-treated with NADP metabolite co-treated with the compound] results in increased lipid oxidation] which results in increased abundance of Malondialdehyde] (PMID 106178)
- Resveratrol inhibits the reaction [[Hydrogen Peroxide co-treated with the compound] promotes the reaction [Flutamide results in increased lipid oxidation]], in Hepatocytes, Cells, Cultured (PMID 25371773)
- Resveratrol inhibits the reaction [[Hydrogen Peroxide co-treated with the compound] promotes the reaction [[Flutamide results in increased lipid oxidation] which results in increased abundance of Malondialdehyde]], in Hepatocytes, Cells, Cultured (PMID 25371773)
- stannous sulfate inhibits the reaction [[Flavin Mononucleotide co-treated with Sodium Chloride co-treated with Edetic Acid co-treated with ammonium ferrous sulfate co-treated with NADP metabolite co-treated with the compound] results in increased lipid oxidation] (PMID 106178)
- stannous sulfate inhibits the reaction [[[Flavin Mononucleotide co-treated with Sodium Chloride co-treated with Edetic Acid co-treated with ammonium ferrous sulfate co-treated with NADP metabolite co-treated with the compound] results in increased lipid oxidation] which results in increased abundance of Malondialdehyde] (PMID 106178)
- tempol inhibits the reaction [[Hydrogen Peroxide co-treated with the compound] promotes the reaction [Flutamide results in increased lipid oxidation]], in Hepatocytes, Cells, Cultured (PMID 25371773)
- tempol inhibits the reaction [[Hydrogen Peroxide co-treated with the compound] promotes the reaction [[Flutamide results in increased lipid oxidation] which results in increased abundance of Malondialdehyde]], in Hepatocytes, Cells, Cultured (PMID 25371773)
- Thymol inhibits the reaction [[Flavin Mononucleotide co-treated with Sodium Chloride co-treated with Edetic Acid co-treated with ammonium ferrous sulfate co-treated with NADP metabolite co-treated with the compound] results in increased lipid oxidation] (PMID 106178)
- Thymol inhibits the reaction [[[Flavin Mononucleotide co-treated with Sodium Chloride co-treated with Edetic Acid co-treated with ammonium ferrous sulfate co-treated with NADP metabolite co-treated with the compound] results in increased lipid oxidation] which results in increased abundance of Malondialdehyde] (PMID 106178)
- Uranyl Nitrate inhibits the reaction [[Flavin Mononucleotide co-treated with Sodium Chloride co-treated with Edetic Acid co-treated with ammonium ferrous sulfate co-treated with NADP metabolite co-treated with the compound] results in increased lipid oxidation] (PMID 106178)
- Uranyl Nitrate inhibits the reaction [[[Flavin Mononucleotide co-treated with Sodium Chloride co-treated with Edetic Acid co-treated with ammonium ferrous sulfate co-treated with NADP metabolite co-treated with the compound] results in increased lipid oxidation] which results in increased abundance of Malondialdehyde] (PMID 106178)
- 6-hydroxy-2,5,7,8-tetramethylchroman-2-carboxylic acid inhibits the reaction [[Hydrogen Peroxide co-treated with the compound] promotes the reaction [Flutamide results in increased positive regulation of cell death]], in Hepatocytes, Cells, Cultured (PMID 25371773)
- Acetylcysteine inhibits the reaction [[Hydrogen Peroxide co-treated with the compound] promotes the reaction [Flutamide results in increased positive regulation of cell death]], in Hepatocytes, Cells, Cultured (PMID 25371773)
- [Hydrogen Peroxide co-treated with the compound] promotes the reaction [Flutamide results in increased positive regulation of cell death], in Hepatocytes, Cells, Cultured (PMID 25371773)
- N,N'-diphenyl-4-phenylenediamine inhibits the reaction [[Hydrogen Peroxide co-treated with the compound] promotes the reaction [Flutamide results in increased positive regulation of cell death]], in Hepatocytes, Cells, Cultured (PMID 25371773)
- Propylthiouracil inhibits the reaction [[Hydrogen Peroxide co-treated with the compound] promotes the reaction [Flutamide results in increased positive regulation of cell death]], in Hepatocytes, Cells, Cultured (PMID 25371773)
- Resveratrol inhibits the reaction [[Hydrogen Peroxide co-treated with the compound] promotes the reaction [Flutamide results in increased positive regulation of cell death]], in Hepatocytes, Cells, Cultured (PMID 25371773)
- tempol inhibits the reaction [[Hydrogen Peroxide co-treated with the compound] promotes the reaction [Flutamide results in increased positive regulation of cell death]], in Hepatocytes, Cells, Cultured (PMID 25371773)
- 6-hydroxy-2,5,7,8-tetramethylchroman-2-carboxylic acid inhibits the reaction [[Hydrogen Peroxide co-treated with the compound] promotes the reaction [Flutamide results in decreased positive regulation of mitochondrial membrane potential]], in Hepatocytes, Cells, Cultured (PMID 25371773)
- Acetylcysteine inhibits the reaction [[Hydrogen Peroxide co-treated with the compound] promotes the reaction [Flutamide results in decreased positive regulation of mitochondrial membrane potential]], in Hepatocytes, Cells, Cultured (PMID 25371773)
- [Hydrogen Peroxide co-treated with the compound] promotes the reaction [Flutamide results in decreased positive regulation of mitochondrial membrane potential], in Hepatocytes, Cells, Cultured (PMID 25371773)
- N,N'-diphenyl-4-phenylenediamine inhibits the reaction [[Hydrogen Peroxide co-treated with the compound] promotes the reaction [Flutamide results in decreased positive regulation of mitochondrial membrane potential]], in Hepatocytes, Cells, Cultured (PMID 25371773)
- Propylthiouracil inhibits the reaction [[Hydrogen Peroxide co-treated with the compound] promotes the reaction [Flutamide results in decreased positive regulation of mitochondrial membrane potential]], in Hepatocytes, Cells, Cultured (PMID 25371773)
- Resveratrol inhibits the reaction [[Hydrogen Peroxide co-treated with the compound] promotes the reaction [Flutamide results in decreased positive regulation of mitochondrial membrane potential]], in Hepatocytes, Cells, Cultured (PMID 25371773)
- tempol inhibits the reaction [[Hydrogen Peroxide co-treated with the compound] promotes the reaction [Flutamide results in decreased positive regulation of mitochondrial membrane potential]], in Hepatocytes, Cells, Cultured (PMID 25371773)

Compound: Enzymes and Coenzymes (MeSH D045762)
